Regulon: yybP-ykoY regulon
Species: Cupriavidus taiwanensis
Database: RegPrecise 3
Regulator family: RF00080
Regulog: yybP-ykoY - Ralstonia
Regulator type: RNA regulatory element
Size: 1 genes in 1 operons
Method: comparative genomics reconstruction; positions are relative to the first gene's start codon

Regulated operons:
- ykoY. Element: TGTCCCTCAAAGGGG... at -230 (score 72.5). Genes: ykoY (RALTA_A2193): Membrane protein TerC, possibly involved in tellurium resistance.
